PRNCR1 (prostate cancer associated non-coding RNA 1)
Homo sapiens, OmniPath curated lncRNA targets

Targets, direction not stated (1):
- AR (androgen receptor): ncRDeathDB; PMID 23948400
